Cdo1 (MGI:MGI:105925)
GO-CAM causal activity model. Organism: Mus musculus.

Annotated activities:
- Cdo1 has cysteine dioxygenase activity [author statement supported by traceable reference: PMID 11602353]
- Cdo1 acts causally upstream of or within taurine metabolic process [author statement supported by traceable reference: PMID 11602353]
- Cdo1 acts causally upstream of or within L-cysteine catabolic process [author statement supported by traceable reference: PMID 11602353]
Other statements:
- Cdo1 (located in cytosol) [direct assay: PMID 11602353]